Organism: Homo sapiens

Receptors in cell-cell communication lists:
- ITGAL (Integrin alpha-L): listed by ConnectomeDB2025; PMID 29100055
- ITGB2 (Integrin beta-2): listed by ConnectomeDB2025; PMID 29100055

Ligand: ISG15
Protein name: Ubiquitin-like protein ISG15